Chemical disruption of Wnt-dependent cell fate decision-making mechanisms in cancer and regenerative medicine
Chemical disruption of Wnt-dependent cell fate decision-making mechanisms in cancer and regenerative medicine. Lawrence Lum, et al. Curr Med Chem. ;22(35):4091-4103. PMC4697282, Fig. (1)

Reviews of Wnt-mediated cellular responses that do not utilize β-catenin can be found in [, ].

Possible Homo sapiens genes, matched automatically to the figure's text: PORCN, WLS, LRP4, CTNNB1, APC
